Protein: PDGFC (platelet derived growth factor C)
Species: Homo sapiens
Database: PhosphoSitePlus regulatory sites
Protein type: Secreted; Secreted, signal peptide
UniProt: Q9NRA1

Modified sites with a known effect (1):
- K314 sumoylation: EVLQLRPkTGVRGLH | domain PDGF | function: molecular association, regulation; intracellular localization | other binding: DNA (induced) | note: nuclear localization | PMID 16443219
